Cyclic-guanylate-specific phosphodiesterase (PA2133)

Organism: Pseudomonas aeruginosa PAO1
Location: Cytoplasmic Membrane
General function: negative regulation of single-species biofilm formation, pathogenesis
Specific function: cyclic-guanylate-specific phosphodiesterase activity